4-(5-benzo(1,3)dioxol-5-yl-4-pyridin-2-yl-1H-imidazol-2-yl)benzamide (part 95 of 119)
Homo sapiens, Comparative Toxicogenomics Database, MeSH C459179

- [NOG protein co-treated with Phenylmercuric Acetate co-treated with dorsomorphin co-treated with 4-(5-benzo(1,3)dioxol-5-yl-4-pyridin-2-yl-1H-imidazol-2-yl)benzamide] results in increased expression of PXN mRNA (PMID 27188386)
- [NOG protein co-treated with Phenylmercuric Acetate co-treated with dorsomorphin co-treated with 4-(5-benzo(1,3)dioxol-5-yl-4-pyridin-2-yl-1H-imidazol-2-yl)benzamide] results in increased expression of PYCARD mRNA (PMID 27188386)
- [NOG protein co-treated with Phenylmercuric Acetate co-treated with dorsomorphin co-treated with 4-(5-benzo(1,3)dioxol-5-yl-4-pyridin-2-yl-1H-imidazol-2-yl)benzamide] results in increased expression of PYROXD1 mRNA (PMID 27188386)
- [NOG protein co-treated with Phenylmercuric Acetate co-treated with dorsomorphin co-treated with 4-(5-benzo(1,3)dioxol-5-yl-4-pyridin-2-yl-1H-imidazol-2-yl)benzamide] results in increased expression of QKI mRNA (PMID 27188386)
- [NOG protein co-treated with Phenylmercuric Acetate co-treated with dorsomorphin co-treated with 4-(5-benzo(1,3)dioxol-5-yl-4-pyridin-2-yl-1H-imidazol-2-yl)benzamide] results in increased expression of QRFPR mRNA (PMID 27188386)
- [NOG protein co-treated with Phenylmercuric Acetate co-treated with dorsomorphin co-treated with 4-(5-benzo(1,3)dioxol-5-yl-4-pyridin-2-yl-1H-imidazol-2-yl)benzamide] results in increased expression of RAB11FIP1 mRNA (PMID 27188386)
- [NOG protein co-treated with Phenylmercuric Acetate co-treated with dorsomorphin co-treated with 4-(5-benzo(1,3)dioxol-5-yl-4-pyridin-2-yl-1H-imidazol-2-yl)benzamide] results in increased expression of RAB13 mRNA (PMID 27188386)
- [NOG protein co-treated with Phenylmercuric Acetate co-treated with dorsomorphin co-treated with 4-(5-benzo(1,3)dioxol-5-yl-4-pyridin-2-yl-1H-imidazol-2-yl)benzamide] results in increased expression of RAB17 mRNA (PMID 27188386)
- [NOG protein co-treated with Phenylmercuric Acetate co-treated with dorsomorphin co-treated with 4-(5-benzo(1,3)dioxol-5-yl-4-pyridin-2-yl-1H-imidazol-2-yl)benzamide] results in increased expression of RAB18 mRNA (PMID 27188386)
- [NOG protein co-treated with Phenylmercuric Acetate co-treated with dorsomorphin co-treated with 4-(5-benzo(1,3)dioxol-5-yl-4-pyridin-2-yl-1H-imidazol-2-yl)benzamide] results in increased expression of RAB20 mRNA (PMID 27188386)
- [NOG protein co-treated with Phenylmercuric Acetate co-treated with dorsomorphin co-treated with 4-(5-benzo(1,3)dioxol-5-yl-4-pyridin-2-yl-1H-imidazol-2-yl)benzamide] results in increased expression of RAB31 mRNA (PMID 27188386)
- [NOG protein co-treated with Phenylmercuric Acetate co-treated with dorsomorphin co-treated with 4-(5-benzo(1,3)dioxol-5-yl-4-pyridin-2-yl-1H-imidazol-2-yl)benzamide] results in increased expression of RAB6A mRNA (PMID 27188386)
- [NOG protein co-treated with Phenylmercuric Acetate co-treated with dorsomorphin co-treated with 4-(5-benzo(1,3)dioxol-5-yl-4-pyridin-2-yl-1H-imidazol-2-yl)benzamide] results in increased expression of RAB7A mRNA (PMID 27188386)
- [NOG protein co-treated with Phenylmercuric Acetate co-treated with dorsomorphin co-treated with 4-(5-benzo(1,3)dioxol-5-yl-4-pyridin-2-yl-1H-imidazol-2-yl)benzamide] results in increased expression of RABGGTB mRNA (PMID 27188386)
- [NOG protein co-treated with Phenylmercuric Acetate co-treated with dorsomorphin co-treated with 4-(5-benzo(1,3)dioxol-5-yl-4-pyridin-2-yl-1H-imidazol-2-yl)benzamide] results in increased expression of RAD51C mRNA (PMID 27188386)
- [NOG protein co-treated with Phenylmercuric Acetate co-treated with dorsomorphin co-treated with 4-(5-benzo(1,3)dioxol-5-yl-4-pyridin-2-yl-1H-imidazol-2-yl)benzamide] results in increased expression of RAMP1 mRNA (PMID 27188386)
- [NOG protein co-treated with Phenylmercuric Acetate co-treated with dorsomorphin co-treated with 4-(5-benzo(1,3)dioxol-5-yl-4-pyridin-2-yl-1H-imidazol-2-yl)benzamide] results in increased expression of RAP2B mRNA (PMID 27188386)
- [NOG protein co-treated with Phenylmercuric Acetate co-treated with dorsomorphin co-treated with 4-(5-benzo(1,3)dioxol-5-yl-4-pyridin-2-yl-1H-imidazol-2-yl)benzamide] results in increased expression of RARB mRNA (PMID 27188386)
- [NOG protein co-treated with Phenylmercuric Acetate co-treated with dorsomorphin co-treated with 4-(5-benzo(1,3)dioxol-5-yl-4-pyridin-2-yl-1H-imidazol-2-yl)benzamide] results in increased expression of RASEF mRNA (PMID 27188386)
- [NOG protein co-treated with Phenylmercuric Acetate co-treated with dorsomorphin co-treated with 4-(5-benzo(1,3)dioxol-5-yl-4-pyridin-2-yl-1H-imidazol-2-yl)benzamide] results in increased expression of RASGRF2 mRNA (PMID 27188386)
- [NOG protein co-treated with Phenylmercuric Acetate co-treated with dorsomorphin co-treated with 4-(5-benzo(1,3)dioxol-5-yl-4-pyridin-2-yl-1H-imidazol-2-yl)benzamide] results in increased expression of RASGRP2 mRNA (PMID 27188386)
- [NOG protein co-treated with Phenylmercuric Acetate co-treated with dorsomorphin co-treated with 4-(5-benzo(1,3)dioxol-5-yl-4-pyridin-2-yl-1H-imidazol-2-yl)benzamide] results in increased expression of RASL11B mRNA (PMID 27188386)
- [NOG protein co-treated with Phenylmercuric Acetate co-treated with dorsomorphin co-treated with 4-(5-benzo(1,3)dioxol-5-yl-4-pyridin-2-yl-1H-imidazol-2-yl)benzamide] results in increased expression of RASSF6 mRNA (PMID 27188386)
- [NOG protein co-treated with Phenylmercuric Acetate co-treated with dorsomorphin co-treated with 4-(5-benzo(1,3)dioxol-5-yl-4-pyridin-2-yl-1H-imidazol-2-yl)benzamide] results in increased expression of RBFA mRNA (PMID 27188386)
- [NOG protein co-treated with Phenylmercuric Acetate co-treated with dorsomorphin co-treated with 4-(5-benzo(1,3)dioxol-5-yl-4-pyridin-2-yl-1H-imidazol-2-yl)benzamide] results in increased expression of RBFOX1 mRNA (PMID 27188386)
- [NOG protein co-treated with Phenylmercuric Acetate co-treated with dorsomorphin co-treated with 4-(5-benzo(1,3)dioxol-5-yl-4-pyridin-2-yl-1H-imidazol-2-yl)benzamide] results in increased expression of RBM20 mRNA (PMID 27188386)
- [NOG protein co-treated with Phenylmercuric Acetate co-treated with dorsomorphin co-treated with 4-(5-benzo(1,3)dioxol-5-yl-4-pyridin-2-yl-1H-imidazol-2-yl)benzamide] results in increased expression of RBM43 mRNA (PMID 27188386)
- [NOG protein co-treated with Phenylmercuric Acetate co-treated with dorsomorphin co-treated with 4-(5-benzo(1,3)dioxol-5-yl-4-pyridin-2-yl-1H-imidazol-2-yl)benzamide] results in increased expression of RBM47 mRNA (PMID 27188386)
- [NOG protein co-treated with Phenylmercuric Acetate co-treated with dorsomorphin co-treated with 4-(5-benzo(1,3)dioxol-5-yl-4-pyridin-2-yl-1H-imidazol-2-yl)benzamide] results in increased expression of RBMS3 mRNA (PMID 27188386)
- [NOG protein co-treated with Phenylmercuric Acetate co-treated with dorsomorphin co-treated with 4-(5-benzo(1,3)dioxol-5-yl-4-pyridin-2-yl-1H-imidazol-2-yl)benzamide] results in increased expression of RBP1 mRNA (PMID 27188386)
- [NOG protein co-treated with Phenylmercuric Acetate co-treated with dorsomorphin co-treated with 4-(5-benzo(1,3)dioxol-5-yl-4-pyridin-2-yl-1H-imidazol-2-yl)benzamide] results in increased expression of RCAN1 mRNA (PMID 27188386)
- [NOG protein co-treated with Phenylmercuric Acetate co-treated with dorsomorphin co-treated with 4-(5-benzo(1,3)dioxol-5-yl-4-pyridin-2-yl-1H-imidazol-2-yl)benzamide] results in increased expression of RDH10 mRNA (PMID 27188386)
- [NOG protein co-treated with Phenylmercuric Acetate co-treated with dorsomorphin co-treated with 4-(5-benzo(1,3)dioxol-5-yl-4-pyridin-2-yl-1H-imidazol-2-yl)benzamide] results in increased expression of REEP5 mRNA (PMID 27188386)
- [NOG protein co-treated with Phenylmercuric Acetate co-treated with dorsomorphin co-treated with 4-(5-benzo(1,3)dioxol-5-yl-4-pyridin-2-yl-1H-imidazol-2-yl)benzamide] results in increased expression of RELN mRNA (PMID 27188386)
- [NOG protein co-treated with Phenylmercuric Acetate co-treated with dorsomorphin co-treated with 4-(5-benzo(1,3)dioxol-5-yl-4-pyridin-2-yl-1H-imidazol-2-yl)benzamide] results in increased expression of RETREG1 mRNA (PMID 27188386)
- [NOG protein co-treated with Phenylmercuric Acetate co-treated with dorsomorphin co-treated with 4-(5-benzo(1,3)dioxol-5-yl-4-pyridin-2-yl-1H-imidazol-2-yl)benzamide] results in increased expression of REV1 mRNA (PMID 27188386)
- [NOG protein co-treated with Phenylmercuric Acetate co-treated with dorsomorphin co-treated with 4-(5-benzo(1,3)dioxol-5-yl-4-pyridin-2-yl-1H-imidazol-2-yl)benzamide] results in increased expression of REV3L mRNA (PMID 27188386)
- [NOG protein co-treated with Phenylmercuric Acetate co-treated with dorsomorphin co-treated with 4-(5-benzo(1,3)dioxol-5-yl-4-pyridin-2-yl-1H-imidazol-2-yl)benzamide] results in increased expression of REXO2 mRNA (PMID 27188386)
- [NOG protein co-treated with Phenylmercuric Acetate co-treated with dorsomorphin co-treated with 4-(5-benzo(1,3)dioxol-5-yl-4-pyridin-2-yl-1H-imidazol-2-yl)benzamide] results in increased expression of RFK mRNA (PMID 27188386)
- [NOG protein co-treated with Phenylmercuric Acetate co-treated with dorsomorphin co-treated with 4-(5-benzo(1,3)dioxol-5-yl-4-pyridin-2-yl-1H-imidazol-2-yl)benzamide] results in increased expression of RFTN1 mRNA (PMID 27188386)
- [NOG protein co-treated with Phenylmercuric Acetate co-treated with dorsomorphin co-treated with 4-(5-benzo(1,3)dioxol-5-yl-4-pyridin-2-yl-1H-imidazol-2-yl)benzamide] results in increased expression of RGCC mRNA (PMID 27188386)
- [NOG protein co-treated with Phenylmercuric Acetate co-treated with dorsomorphin co-treated with 4-(5-benzo(1,3)dioxol-5-yl-4-pyridin-2-yl-1H-imidazol-2-yl)benzamide] results in increased expression of RGL3 mRNA (PMID 27188386)
- [NOG protein co-treated with Phenylmercuric Acetate co-treated with dorsomorphin co-treated with 4-(5-benzo(1,3)dioxol-5-yl-4-pyridin-2-yl-1H-imidazol-2-yl)benzamide] results in increased expression of RGS20 mRNA (PMID 27188386)
- [NOG protein co-treated with Phenylmercuric Acetate co-treated with dorsomorphin co-treated with 4-(5-benzo(1,3)dioxol-5-yl-4-pyridin-2-yl-1H-imidazol-2-yl)benzamide] results in increased expression of RGS5 mRNA (PMID 27188386)
- [NOG protein co-treated with Phenylmercuric Acetate co-treated with dorsomorphin co-treated with 4-(5-benzo(1,3)dioxol-5-yl-4-pyridin-2-yl-1H-imidazol-2-yl)benzamide] results in increased expression of RGS7 mRNA (PMID 27188386)
- [NOG protein co-treated with Phenylmercuric Acetate co-treated with dorsomorphin co-treated with 4-(5-benzo(1,3)dioxol-5-yl-4-pyridin-2-yl-1H-imidazol-2-yl)benzamide] results in increased expression of RGS9 mRNA (PMID 27188386)
- [NOG protein co-treated with Phenylmercuric Acetate co-treated with dorsomorphin co-treated with 4-(5-benzo(1,3)dioxol-5-yl-4-pyridin-2-yl-1H-imidazol-2-yl)benzamide] results in increased expression of RHBDF1 mRNA (PMID 27188386)
- [NOG protein co-treated with Phenylmercuric Acetate co-treated with dorsomorphin co-treated with 4-(5-benzo(1,3)dioxol-5-yl-4-pyridin-2-yl-1H-imidazol-2-yl)benzamide] results in increased expression of RHOB mRNA (PMID 27188386)
- [NOG protein co-treated with Phenylmercuric Acetate co-treated with dorsomorphin co-treated with 4-(5-benzo(1,3)dioxol-5-yl-4-pyridin-2-yl-1H-imidazol-2-yl)benzamide] results in increased expression of RHOBTB3 mRNA (PMID 27188386)
- [NOG protein co-treated with Phenylmercuric Acetate co-treated with dorsomorphin co-treated with 4-(5-benzo(1,3)dioxol-5-yl-4-pyridin-2-yl-1H-imidazol-2-yl)benzamide] results in increased expression of RHOC mRNA (PMID 27188386)
- [NOG protein co-treated with Phenylmercuric Acetate co-treated with dorsomorphin co-treated with 4-(5-benzo(1,3)dioxol-5-yl-4-pyridin-2-yl-1H-imidazol-2-yl)benzamide] results in increased expression of RHOJ mRNA (PMID 27188386)
- [NOG protein co-treated with Phenylmercuric Acetate co-treated with dorsomorphin co-treated with 4-(5-benzo(1,3)dioxol-5-yl-4-pyridin-2-yl-1H-imidazol-2-yl)benzamide] results in increased expression of RHOQ mRNA (PMID 27188386)
- [NOG protein co-treated with Phenylmercuric Acetate co-treated with dorsomorphin co-treated with 4-(5-benzo(1,3)dioxol-5-yl-4-pyridin-2-yl-1H-imidazol-2-yl)benzamide] results in increased expression of RIOX2 mRNA (PMID 27188386)
- [NOG protein co-treated with Phenylmercuric Acetate co-treated with dorsomorphin co-treated with 4-(5-benzo(1,3)dioxol-5-yl-4-pyridin-2-yl-1H-imidazol-2-yl)benzamide] results in increased expression of RIPOR2 mRNA (PMID 27188386)
- [NOG protein co-treated with Phenylmercuric Acetate co-treated with dorsomorphin co-treated with 4-(5-benzo(1,3)dioxol-5-yl-4-pyridin-2-yl-1H-imidazol-2-yl)benzamide] results in increased expression of RLIG1 mRNA (PMID 27188386)
- [NOG protein co-treated with Phenylmercuric Acetate co-treated with dorsomorphin co-treated with 4-(5-benzo(1,3)dioxol-5-yl-4-pyridin-2-yl-1H-imidazol-2-yl)benzamide] results in increased expression of RNASE1 mRNA (PMID 27188386)
- [NOG protein co-treated with Phenylmercuric Acetate co-treated with dorsomorphin co-treated with 4-(5-benzo(1,3)dioxol-5-yl-4-pyridin-2-yl-1H-imidazol-2-yl)benzamide] results in increased expression of RND3 mRNA (PMID 27188386)
- [NOG protein co-treated with Phenylmercuric Acetate co-treated with dorsomorphin co-treated with 4-(5-benzo(1,3)dioxol-5-yl-4-pyridin-2-yl-1H-imidazol-2-yl)benzamide] results in increased expression of RNF128 mRNA (PMID 27188386)
- [NOG protein co-treated with Phenylmercuric Acetate co-treated with dorsomorphin co-treated with 4-(5-benzo(1,3)dioxol-5-yl-4-pyridin-2-yl-1H-imidazol-2-yl)benzamide] results in increased expression of RNF144B mRNA (PMID 27188386)
- [NOG protein co-treated with Phenylmercuric Acetate co-treated with dorsomorphin co-treated with 4-(5-benzo(1,3)dioxol-5-yl-4-pyridin-2-yl-1H-imidazol-2-yl)benzamide] results in increased expression of RNF217 mRNA (PMID 27188386)
- [NOG protein co-treated with Phenylmercuric Acetate co-treated with dorsomorphin co-treated with 4-(5-benzo(1,3)dioxol-5-yl-4-pyridin-2-yl-1H-imidazol-2-yl)benzamide] results in increased expression of RNF43 mRNA (PMID 27188386)
- [NOG protein co-treated with Phenylmercuric Acetate co-treated with dorsomorphin co-treated with 4-(5-benzo(1,3)dioxol-5-yl-4-pyridin-2-yl-1H-imidazol-2-yl)benzamide] results in increased expression of RNFT1 mRNA (PMID 27188386)
- [NOG protein co-treated with Phenylmercuric Acetate co-treated with dorsomorphin co-treated with 4-(5-benzo(1,3)dioxol-5-yl-4-pyridin-2-yl-1H-imidazol-2-yl)benzamide] results in increased expression of RPL27A mRNA (PMID 27188386)
- [NOG protein co-treated with Phenylmercuric Acetate co-treated with dorsomorphin co-treated with 4-(5-benzo(1,3)dioxol-5-yl-4-pyridin-2-yl-1H-imidazol-2-yl)benzamide] results in increased expression of RPRM mRNA (PMID 27188386)
- [NOG protein co-treated with Phenylmercuric Acetate co-treated with dorsomorphin co-treated with 4-(5-benzo(1,3)dioxol-5-yl-4-pyridin-2-yl-1H-imidazol-2-yl)benzamide] results in increased expression of RPS24 mRNA (PMID 27188386)
- [NOG protein co-treated with Phenylmercuric Acetate co-treated with dorsomorphin co-treated with 4-(5-benzo(1,3)dioxol-5-yl-4-pyridin-2-yl-1H-imidazol-2-yl)benzamide] results in increased expression of RPS27L mRNA (PMID 27188386)
- [NOG protein co-treated with Phenylmercuric Acetate co-treated with dorsomorphin co-treated with 4-(5-benzo(1,3)dioxol-5-yl-4-pyridin-2-yl-1H-imidazol-2-yl)benzamide] results in increased expression of RPS6KA2 mRNA (PMID 27188386)
- [NOG protein co-treated with Phenylmercuric Acetate co-treated with dorsomorphin co-treated with 4-(5-benzo(1,3)dioxol-5-yl-4-pyridin-2-yl-1H-imidazol-2-yl)benzamide] results in increased expression of RRAGC mRNA (PMID 27188386)
- [NOG protein co-treated with Phenylmercuric Acetate co-treated with dorsomorphin co-treated with 4-(5-benzo(1,3)dioxol-5-yl-4-pyridin-2-yl-1H-imidazol-2-yl)benzamide] results in increased expression of RRM2B mRNA (PMID 27188386)
- [NOG protein co-treated with Phenylmercuric Acetate co-treated with dorsomorphin co-treated with 4-(5-benzo(1,3)dioxol-5-yl-4-pyridin-2-yl-1H-imidazol-2-yl)benzamide] results in increased expression of RRN3P3 mRNA (PMID 27188386)
- [NOG protein co-treated with Phenylmercuric Acetate co-treated with dorsomorphin co-treated with 4-(5-benzo(1,3)dioxol-5-yl-4-pyridin-2-yl-1H-imidazol-2-yl)benzamide] results in increased expression of RTL5 mRNA (PMID 27188386)
- [NOG protein co-treated with Phenylmercuric Acetate co-treated with dorsomorphin co-treated with 4-(5-benzo(1,3)dioxol-5-yl-4-pyridin-2-yl-1H-imidazol-2-yl)benzamide] results in increased expression of RTN4 mRNA (PMID 27188386)
- [NOG protein co-treated with Phenylmercuric Acetate co-treated with dorsomorphin co-treated with 4-(5-benzo(1,3)dioxol-5-yl-4-pyridin-2-yl-1H-imidazol-2-yl)benzamide] results in increased expression of RUBCNL mRNA (PMID 27188386)
- [NOG protein co-treated with Phenylmercuric Acetate co-treated with dorsomorphin co-treated with 4-(5-benzo(1,3)dioxol-5-yl-4-pyridin-2-yl-1H-imidazol-2-yl)benzamide] results in increased expression of RUFY2 mRNA (PMID 27188386)
- [NOG protein co-treated with Phenylmercuric Acetate co-treated with dorsomorphin co-treated with 4-(5-benzo(1,3)dioxol-5-yl-4-pyridin-2-yl-1H-imidazol-2-yl)benzamide] results in increased expression of RUNX1T1 mRNA (PMID 27188386)
- [NOG protein co-treated with Phenylmercuric Acetate co-treated with dorsomorphin co-treated with 4-(5-benzo(1,3)dioxol-5-yl-4-pyridin-2-yl-1H-imidazol-2-yl)benzamide] results in increased expression of RUNX2 mRNA (PMID 27188386)
- [NOG protein co-treated with Phenylmercuric Acetate co-treated with dorsomorphin co-treated with 4-(5-benzo(1,3)dioxol-5-yl-4-pyridin-2-yl-1H-imidazol-2-yl)benzamide] results in increased expression of S100A10 mRNA (PMID 27188386)
- [NOG protein co-treated with Phenylmercuric Acetate co-treated with dorsomorphin co-treated with 4-(5-benzo(1,3)dioxol-5-yl-4-pyridin-2-yl-1H-imidazol-2-yl)benzamide] results in increased expression of S100A11 mRNA (PMID 27188386)
- [NOG protein co-treated with Phenylmercuric Acetate co-treated with dorsomorphin co-treated with 4-(5-benzo(1,3)dioxol-5-yl-4-pyridin-2-yl-1H-imidazol-2-yl)benzamide] results in increased expression of S100A14 mRNA (PMID 27188386)
- [NOG protein co-treated with Phenylmercuric Acetate co-treated with dorsomorphin co-treated with 4-(5-benzo(1,3)dioxol-5-yl-4-pyridin-2-yl-1H-imidazol-2-yl)benzamide] results in increased expression of S100A6 mRNA (PMID 27188386)
- [NOG protein co-treated with Phenylmercuric Acetate co-treated with dorsomorphin co-treated with 4-(5-benzo(1,3)dioxol-5-yl-4-pyridin-2-yl-1H-imidazol-2-yl)benzamide] results in increased expression of SAMD4A mRNA (PMID 27188386)
- [NOG protein co-treated with Phenylmercuric Acetate co-treated with dorsomorphin co-treated with 4-(5-benzo(1,3)dioxol-5-yl-4-pyridin-2-yl-1H-imidazol-2-yl)benzamide] results in increased expression of SAMD5 mRNA (PMID 27188386)
- [NOG protein co-treated with Phenylmercuric Acetate co-treated with dorsomorphin co-treated with 4-(5-benzo(1,3)dioxol-5-yl-4-pyridin-2-yl-1H-imidazol-2-yl)benzamide] results in increased expression of SAR1B mRNA (PMID 27188386)
- [NOG protein co-treated with Phenylmercuric Acetate co-treated with dorsomorphin co-treated with 4-(5-benzo(1,3)dioxol-5-yl-4-pyridin-2-yl-1H-imidazol-2-yl)benzamide] results in increased expression of SAT1 mRNA (PMID 27188386)
- [NOG protein co-treated with Phenylmercuric Acetate co-treated with dorsomorphin co-treated with 4-(5-benzo(1,3)dioxol-5-yl-4-pyridin-2-yl-1H-imidazol-2-yl)benzamide] results in increased expression of SBF2 mRNA (PMID 27188386)
- [NOG protein co-treated with Phenylmercuric Acetate co-treated with dorsomorphin co-treated with 4-(5-benzo(1,3)dioxol-5-yl-4-pyridin-2-yl-1H-imidazol-2-yl)benzamide] results in increased expression of SC5D mRNA (PMID 27188386)
- [NOG protein co-treated with Phenylmercuric Acetate co-treated with dorsomorphin co-treated with 4-(5-benzo(1,3)dioxol-5-yl-4-pyridin-2-yl-1H-imidazol-2-yl)benzamide] results in increased expression of SCEL mRNA (PMID 27188386)
- [NOG protein co-treated with Phenylmercuric Acetate co-treated with dorsomorphin co-treated with 4-(5-benzo(1,3)dioxol-5-yl-4-pyridin-2-yl-1H-imidazol-2-yl)benzamide] results in increased expression of SCIN mRNA (PMID 27188386)
- [NOG protein co-treated with Phenylmercuric Acetate co-treated with dorsomorphin co-treated with 4-(5-benzo(1,3)dioxol-5-yl-4-pyridin-2-yl-1H-imidazol-2-yl)benzamide] results in increased expression of SCN2A mRNA (PMID 27188386)
- [NOG protein co-treated with Phenylmercuric Acetate co-treated with dorsomorphin co-treated with 4-(5-benzo(1,3)dioxol-5-yl-4-pyridin-2-yl-1H-imidazol-2-yl)benzamide] results in increased expression of SCNN1A mRNA (PMID 27188386)
- [NOG protein co-treated with Phenylmercuric Acetate co-treated with dorsomorphin co-treated with 4-(5-benzo(1,3)dioxol-5-yl-4-pyridin-2-yl-1H-imidazol-2-yl)benzamide] results in increased expression of SDC2 mRNA (PMID 27188386)
- [NOG protein co-treated with Phenylmercuric Acetate co-treated with dorsomorphin co-treated with 4-(5-benzo(1,3)dioxol-5-yl-4-pyridin-2-yl-1H-imidazol-2-yl)benzamide] results in increased expression of SDC4 mRNA (PMID 27188386)
- [NOG protein co-treated with Phenylmercuric Acetate co-treated with dorsomorphin co-treated with 4-(5-benzo(1,3)dioxol-5-yl-4-pyridin-2-yl-1H-imidazol-2-yl)benzamide] results in increased expression of SDK1 mRNA (PMID 27188386)
- [NOG protein co-treated with Phenylmercuric Acetate co-treated with dorsomorphin co-treated with 4-(5-benzo(1,3)dioxol-5-yl-4-pyridin-2-yl-1H-imidazol-2-yl)benzamide] results in increased expression of SEC24D mRNA (PMID 27188386)
- [NOG protein co-treated with Phenylmercuric Acetate co-treated with dorsomorphin co-treated with 4-(5-benzo(1,3)dioxol-5-yl-4-pyridin-2-yl-1H-imidazol-2-yl)benzamide] results in increased expression of SEC31A mRNA (PMID 27188386)
- [NOG protein co-treated with Phenylmercuric Acetate co-treated with dorsomorphin co-treated with 4-(5-benzo(1,3)dioxol-5-yl-4-pyridin-2-yl-1H-imidazol-2-yl)benzamide] results in increased expression of SEC61A1 mRNA (PMID 27188386)
- [NOG protein co-treated with Phenylmercuric Acetate co-treated with dorsomorphin co-treated with 4-(5-benzo(1,3)dioxol-5-yl-4-pyridin-2-yl-1H-imidazol-2-yl)benzamide] results in increased expression of SELENOI mRNA (PMID 27188386)
- [NOG protein co-treated with Phenylmercuric Acetate co-treated with dorsomorphin co-treated with 4-(5-benzo(1,3)dioxol-5-yl-4-pyridin-2-yl-1H-imidazol-2-yl)benzamide] results in increased expression of SELENOP mRNA (PMID 27188386)
- [NOG protein co-treated with Phenylmercuric Acetate co-treated with dorsomorphin co-treated with 4-(5-benzo(1,3)dioxol-5-yl-4-pyridin-2-yl-1H-imidazol-2-yl)benzamide] results in increased expression of SEMA3C mRNA (PMID 27188386)
- [NOG protein co-treated with Phenylmercuric Acetate co-treated with dorsomorphin co-treated with 4-(5-benzo(1,3)dioxol-5-yl-4-pyridin-2-yl-1H-imidazol-2-yl)benzamide] results in increased expression of SEMA3E mRNA (PMID 27188386)
- [NOG protein co-treated with Phenylmercuric Acetate co-treated with dorsomorphin co-treated with 4-(5-benzo(1,3)dioxol-5-yl-4-pyridin-2-yl-1H-imidazol-2-yl)benzamide] results in increased expression of SEMA6A mRNA (PMID 27188386)
- [NOG protein co-treated with Phenylmercuric Acetate co-treated with dorsomorphin co-treated with 4-(5-benzo(1,3)dioxol-5-yl-4-pyridin-2-yl-1H-imidazol-2-yl)benzamide] results in increased expression of SEPTIN11 mRNA (PMID 27188386)
- [NOG protein co-treated with Phenylmercuric Acetate co-treated with dorsomorphin co-treated with 4-(5-benzo(1,3)dioxol-5-yl-4-pyridin-2-yl-1H-imidazol-2-yl)benzamide] results in increased expression of SERPINB2 mRNA (PMID 27188386)
- [NOG protein co-treated with Phenylmercuric Acetate co-treated with dorsomorphin co-treated with 4-(5-benzo(1,3)dioxol-5-yl-4-pyridin-2-yl-1H-imidazol-2-yl)benzamide] results in increased expression of SERPINB6 mRNA (PMID 27188386)
- [NOG protein co-treated with Phenylmercuric Acetate co-treated with dorsomorphin co-treated with 4-(5-benzo(1,3)dioxol-5-yl-4-pyridin-2-yl-1H-imidazol-2-yl)benzamide] results in increased expression of SERPINB9 mRNA (PMID 27188386)
- [NOG protein co-treated with Phenylmercuric Acetate co-treated with dorsomorphin co-treated with 4-(5-benzo(1,3)dioxol-5-yl-4-pyridin-2-yl-1H-imidazol-2-yl)benzamide] results in increased expression of SERPINE1 mRNA (PMID 27188386)
- [NOG protein co-treated with Phenylmercuric Acetate co-treated with dorsomorphin co-treated with 4-(5-benzo(1,3)dioxol-5-yl-4-pyridin-2-yl-1H-imidazol-2-yl)benzamide] results in increased expression of SERPINE2 mRNA (PMID 27188386)
- [NOG protein co-treated with Phenylmercuric Acetate co-treated with dorsomorphin co-treated with 4-(5-benzo(1,3)dioxol-5-yl-4-pyridin-2-yl-1H-imidazol-2-yl)benzamide] results in increased expression of SERPINI1 mRNA (PMID 27188386)
- [NOG protein co-treated with Phenylmercuric Acetate co-treated with dorsomorphin co-treated with 4-(5-benzo(1,3)dioxol-5-yl-4-pyridin-2-yl-1H-imidazol-2-yl)benzamide] results in increased expression of SERTAD2 mRNA (PMID 27188386)
- [NOG protein co-treated with Phenylmercuric Acetate co-treated with dorsomorphin co-treated with 4-(5-benzo(1,3)dioxol-5-yl-4-pyridin-2-yl-1H-imidazol-2-yl)benzamide] results in increased expression of SESN2 mRNA (PMID 27188386)
- [NOG protein co-treated with Phenylmercuric Acetate co-treated with dorsomorphin co-treated with 4-(5-benzo(1,3)dioxol-5-yl-4-pyridin-2-yl-1H-imidazol-2-yl)benzamide] results in increased expression of SETD7 mRNA (PMID 27188386)
- [NOG protein co-treated with Phenylmercuric Acetate co-treated with dorsomorphin co-treated with 4-(5-benzo(1,3)dioxol-5-yl-4-pyridin-2-yl-1H-imidazol-2-yl)benzamide] results in increased expression of SFMBT2 mRNA (PMID 27188386)
- [NOG protein co-treated with Phenylmercuric Acetate co-treated with dorsomorphin co-treated with 4-(5-benzo(1,3)dioxol-5-yl-4-pyridin-2-yl-1H-imidazol-2-yl)benzamide] results in increased expression of SFN mRNA (PMID 27188386)
- [NOG protein co-treated with Phenylmercuric Acetate co-treated with dorsomorphin co-treated with 4-(5-benzo(1,3)dioxol-5-yl-4-pyridin-2-yl-1H-imidazol-2-yl)benzamide] results in increased expression of SFRP4 mRNA (PMID 27188386)
- [NOG protein co-treated with Phenylmercuric Acetate co-treated with dorsomorphin co-treated with 4-(5-benzo(1,3)dioxol-5-yl-4-pyridin-2-yl-1H-imidazol-2-yl)benzamide] results in increased expression of SFXN3 mRNA (PMID 27188386)
- [NOG protein co-treated with Phenylmercuric Acetate co-treated with dorsomorphin co-treated with 4-(5-benzo(1,3)dioxol-5-yl-4-pyridin-2-yl-1H-imidazol-2-yl)benzamide] results in increased expression of SFXN5 mRNA (PMID 27188386)
- [NOG protein co-treated with Phenylmercuric Acetate co-treated with dorsomorphin co-treated with 4-(5-benzo(1,3)dioxol-5-yl-4-pyridin-2-yl-1H-imidazol-2-yl)benzamide] results in increased expression of SGK1 mRNA (PMID 27188386)
- [NOG protein co-treated with Phenylmercuric Acetate co-treated with dorsomorphin co-treated with 4-(5-benzo(1,3)dioxol-5-yl-4-pyridin-2-yl-1H-imidazol-2-yl)benzamide] results in increased expression of SGK3 mRNA (PMID 27188386)
- [NOG protein co-treated with Phenylmercuric Acetate co-treated with dorsomorphin co-treated with 4-(5-benzo(1,3)dioxol-5-yl-4-pyridin-2-yl-1H-imidazol-2-yl)benzamide] results in increased expression of SGMS1 mRNA (PMID 27188386)
- [NOG protein co-treated with Phenylmercuric Acetate co-treated with dorsomorphin co-treated with 4-(5-benzo(1,3)dioxol-5-yl-4-pyridin-2-yl-1H-imidazol-2-yl)benzamide] results in increased expression of SH2D4A mRNA (PMID 27188386)
- [NOG protein co-treated with Phenylmercuric Acetate co-treated with dorsomorphin co-treated with 4-(5-benzo(1,3)dioxol-5-yl-4-pyridin-2-yl-1H-imidazol-2-yl)benzamide] results in increased expression of SH3BP5 mRNA (PMID 27188386)
- [NOG protein co-treated with Phenylmercuric Acetate co-treated with dorsomorphin co-treated with 4-(5-benzo(1,3)dioxol-5-yl-4-pyridin-2-yl-1H-imidazol-2-yl)benzamide] results in increased expression of SH3YL1 mRNA (PMID 27188386)
- [NOG protein co-treated with Phenylmercuric Acetate co-treated with dorsomorphin co-treated with 4-(5-benzo(1,3)dioxol-5-yl-4-pyridin-2-yl-1H-imidazol-2-yl)benzamide] results in increased expression of SHB mRNA (PMID 27188386)
- [NOG protein co-treated with Phenylmercuric Acetate co-treated with dorsomorphin co-treated with 4-(5-benzo(1,3)dioxol-5-yl-4-pyridin-2-yl-1H-imidazol-2-yl)benzamide] results in increased expression of SHC1 mRNA (PMID 27188386)
- [NOG protein co-treated with Phenylmercuric Acetate co-treated with dorsomorphin co-treated with 4-(5-benzo(1,3)dioxol-5-yl-4-pyridin-2-yl-1H-imidazol-2-yl)benzamide] results in increased expression of SHISA9 mRNA (PMID 27188386)
- [NOG protein co-treated with Phenylmercuric Acetate co-treated with dorsomorphin co-treated with 4-(5-benzo(1,3)dioxol-5-yl-4-pyridin-2-yl-1H-imidazol-2-yl)benzamide] results in increased expression of SHTN1 mRNA (PMID 27188386)
- [NOG protein co-treated with Phenylmercuric Acetate co-treated with dorsomorphin co-treated with 4-(5-benzo(1,3)dioxol-5-yl-4-pyridin-2-yl-1H-imidazol-2-yl)benzamide] results in increased expression of SIK1 mRNA (PMID 27188386)
- [NOG protein co-treated with Phenylmercuric Acetate co-treated with dorsomorphin co-treated with 4-(5-benzo(1,3)dioxol-5-yl-4-pyridin-2-yl-1H-imidazol-2-yl)benzamide] results in increased expression of SIK2 mRNA (PMID 27188386)
- [NOG protein co-treated with Phenylmercuric Acetate co-treated with dorsomorphin co-treated with 4-(5-benzo(1,3)dioxol-5-yl-4-pyridin-2-yl-1H-imidazol-2-yl)benzamide] results in increased expression of SIPA1L2 mRNA (PMID 27188386)
